lsk1
Schizosaccharomyces pombe, Gene Ontology annotations (PomBase)

Regulator gene: SPAC2F3.15, P-TEFb-associated cyclin-dependent protein kinase Lsk1

Targets (1):
- rpb1 (SPBC28F2.12), DNA-directed RNA polymerase II subunit Rpb1: target of cyclin-dependent protein serine/threonine kinase activity, mutant phenotype, PMID 17502918; target of RNA polymerase II CTD heptapeptide repeat kinase activity, mutant phenotype, during or as part of regulation of transcription by RNA polymerase II, regulation of conjugation with cellular fusion, PMID 22144909; target of RNA polymerase II CTD heptapeptide repeat S2 kinase activity, mutant phenotype, during or as part of positive regulation of 7-methylguanosine mRNA capping, PMID 19328067; target of RNA polymerase II CTD heptapeptide repeat S2 kinase activity, mutant phenotype, during or as part of positive regulation of transcription elongation by RNA polymerase II, PMID 19328067; target of RNA polymerase II CTD heptapeptide repeat S2 kinase activity, direct assay, during or as part of positive regulation of conjugation with cellular fusion, PMID 20605454; target of RNA polymerase II CTD heptapeptide repeat S2 kinase activity, mutant phenotype, PMID 23122962
